benzyloxycarbonylleucyl-leucyl-leucine aldehyde
Bos taurus, Comparative Toxicogenomics Database, MeSH C072553

Benzyloxycarbonylleucyl-leucyl-leucine aldehyde results in increased expression of mRNA:
- VEGFA (PMID 21729202)

Interactions in context:
- benzyloxycarbonylleucyl-leucyl-leucine aldehyde inhibits the reaction [[epigallocatechin gallate co-treated with arsenite] results in decreased expression of CAT protein] (PMID 26375285)
